Campomelic dysplasia
KEGG disease H00442
Category: Congenital malformation

Campomelic dysplasia (CD) is a rare congenital skeletal dysplasia characterized by bowing of the long bones (campomelia). It is often associated with male-to-female autosomal sex reversal. Haploinsufficiency of SOX9 gene has been reported.

Genes:
- SOX9 (SRY-box transcription factor 9)

Parent group:
- 46,XY gonadal dysgenesis

Classification:
- Human diseases in ICD-11 classification > 20 Developmental anomalies > Multiple developmental anomalies or syndromes > LD2A  Malformative disorders of sex development

Cross-references:
- ICD-11: LD2A.Y
- MeSH: D055036
- OMIM: 114290

References:
- Lee YH and Saint-Jeannet JP. Sox9 function in craniofacial development and disease. Genesis 49:200-8 (2011) doi:10.1002/dvg.20717
